PCDHAC2
Organism: Homo sapiens
Protein name: Protocadherin alpha-C2

Ligands in cell-cell communication lists:
- PCDHAC2 (Protocadherin alpha-C2): listed by CellChatDB v2; PCDH signalling; cell-cell contact; PMID 35253643, 32694982
- PCDHGB1 (Protocadherin gamma-B1): listed by NicheNet v1; predicted